A KEGG ortholog group

Pathways
Hematopoietic cell lineage (map04640)

Functional classification
KEGG Orthology (KO) > Brite Hierarchies > Protein families: signaling and cellular processes > CD molecules
CD molecules > Proteins

Name of this ortholog: T-cell surface glycoprotein CD7
KEGG ortholog K06457
Symbol: CD7

Genes in model organisms
Homo sapiens (human): CD7
Mus musculus (house mouse): Cd7
Rattus norvegicus (rat): Cd7

References
Aruffo A and Seed B. Molecular cloning of two CD7 (T-cell leukemia antigen) cDNAs by a COS cell expression system. EMBO J 6:3313-6 (1987) PMID:3501369
Kondoh T et al. CD7 promotes extramedullary involvement of the B-cell acute lymphoblastic leukemia line Tanoue by enhancing integrin beta2-dependent cell adhesiveness. Int J Oncol 45:1073-81 (2014) doi:10.3892/ijo.2014.2492
